maltose transport system permease protein
KEGG ortholog K25087
Symbol: musF

Functional classification
- KEGG Orthology (KO) > Brite Hierarchies > Protein families: signaling and cellular processes > Transporters
- Transporters > ABC transporters, prokaryotic type > Saccharide, polyol, and lipid transporters > Maltose transporter

Cross-references
- COG: COG1175
- TC: 3.A.1.1.45

References
- Henrich A et al. Maltose uptake by the novel ABC transport system MusEFGK2I causes increased expression of ptsG in Corynebacterium glutamicum. J Bacteriol 195:2573-84 (2013) doi:10.1128/JB.01629-12
